MNXR197084: RXN-7487.c

Reaction: 1,3,5,6-tetrahydroxyxanthone (MNXM13833) + NADP(+) (MNXM5) + H2O (WATER) = O2 (MNXM735438) + NADPH (MNXM738702) + 1,3,5-trihydroxyxanthone (MNXM7964)
Mass and charge balanced.
Compounds:
- 1,3,5,6-tetrahydroxyxanthone (MNXM13833; metacycM:CPD-6886), C13H7O6, charge -1, SMILES O=C1C2=C(OC3=C1C(O)=CC([O-])=C3)C(O)=C(O)C=C2
- NADP(+) (MNXM5; chebi:58349), C21H25N7O17P3, charge -3, SMILES NC(=O)C1=CC=C[N+]([C@@H]2O[C@H](COP(=O)([O-])OP(=O)([O-])OC[C@H]3O[C@@H](N4C=NC5=C4N=CN=C5N)[C@H](OP(=O)([O-])[O-])[C@@H]3O)[C@@H](O)[C@H]2O)=C1
- H2O (WATER; mnx:WATER), H2O, charge 0, SMILES [H]O[H]
- O2 (MNXM735438; chebi:15379), O2, charge 0, SMILES O=O
- NADPH (MNXM738702; chebi:57783), C21H26N7O17P3, charge -4, SMILES NC(=O)C1=CN([C@@H]2O[C@H](COP(=O)([O-])OP(=O)([O-])OC[C@H]3O[C@@H](N4C=NC5=C4N=CN=C5N)[C@H](OP(=O)([O-])[O-])[C@@H]3O)[C@@H](O)[C@H]2O)C=CC1
- 1,3,5-trihydroxyxanthone (MNXM7964; chebi:514), C13H8O5, charge 0, SMILES O=C1C2=CC=CC(O)=C2OC2=C1C(O)=CC(O)=C2

The same reaction in each source database:
- ModelSEED rxn24303 (RXN-7487.c): NADPH + O2 + H+ + 1,3,5-Trihydroxyxanthone = H2O + NADP + 1,3,5,6-tetrahydroxyxanthone
